Organism: Homo sapiens
Source: CellChatDB v2

Ligand -> receptor pairs (+ joins subunits):
1. IL34 -> CSF1R (secreted signaling; KEGG: hsa04060)
2. CSF1 -> CSF1R (secreted signaling; KEGG: hsa04060)

Ligand-side genes: CSF1 (Macrophage colony-stimulating factor 1); IL34 (Interleukin-34)
Receptor genes: CSF1R (Macrophage colony-stimulating factor 1 receptor)

Signalling family: CSF signalling